EC 4.1.3.39: 4-hydroxy-2-oxovalerate aldolase

Reaction catalysed:
- (S)-4-hydroxy-2-oxopentanoate = acetaldehyde + pyruvate
Other names: 4-hydroxy-2-ketovalerate aldolase; 4-hydroxy-2-oxopentanoate pyruvate-lyase; 4-hydroxy-2-oxovalerate pyruvate-lyase; HOA
Comments:
- The enzyme from the bacterium Pseudomonas putida is also stimulated by NADH.
- In some bacterial species, the enzyme forms a bifunctional complex with EC 1.2.1.10.
- The enzymes from the bacteria Burkholderia xenovorans and Thermus thermophilus also perform the reaction of EC 4.1.3.43.
Class: Lyases (EC 4.-.-.-) > Carbon-carbon lyases (EC 4.1.-.-) > Oxo-acid-lyases (EC 4.1.3.-)
Rhea reactions: (S)-4-hydroxy-2-oxopentanoate = acetaldehyde + pyruvate (RHEA:22624)
Cofactors recorded on its proteins: Mn(2+) (8), Co(2+) (3), Ni(2+) (2), Cd(2+) (1)
Pathways recorded on its proteins:
- Aromatic compound metabolism; 3-phenylpropanoate degradation (18)
- Xenobiotic degradation; biphenyl degradation (3)
- Xenobiotic degradation; toluene degradation (2)
- Aromatic compound metabolism; naphthalene degradation (1)
- Aromatic compound metabolism; p-cumate degradation; acetaldehyde and pyruvate from p-cumate (1)
- Xenobiotic degradation; polychlorinated biphenyl degradation (1)
- Aromatic compound metabolism; benzoate degradation via hydroxylation (1)
- Aromatic compound metabolism; phenol degradation (1)

Swiss-Prot proteins (174 in 115 organisms):
- Acidovorax sp. (strain JS42): Ajs_0224 (A1W2K3)
- Albidiferax ferrireducens (strain ATCC BAA-621 / DSM 15236 / T118) (Rhodoferax ferrireducens): Rfer_0454 (Q221U7)
- Alkalilimnicola ehrlichii (strain ATCC BAA-1101 / DSM 17681 / MLHE-1): Mlg_2462 (Q0A5T5)
- Azoarcus olearius: lapG (A1K6L9), mhpE (A1K6Y4), nahM (A1K893)
- Azotobacter vinelandii (strain DJ / ATCC BAA-1303): xylK (C1DMT5), mphE (C1DRJ0), lapG (C1DN55), Avin_42120 (C1DF10)
- Bacillus cereus (strain 03BB102): dmpG (C1ERL7)
- Bacillus cereus (strain ATCC 10987 / NRS 248): BCE_2157 (Q739I4)
- Bacillus thuringiensis (strain Al Hakam): BALH_1844 (A0RD70)
- Bordetella avium (strain 197N): bphF (Q2KXU5)
- Brevibacillus brevis (strain 47 / JCM 6285 / NBRC 100599): BBR47_29780 (C0ZDU6)
- Burkholderia cenocepacia (strain ATCC BAA-245 / DSM 16553 / LMG 16656 / NCTC 13227 / J2315 / CF5610) (Burkholderia cepacia (strain J2315)): bphI (B4EK78), BceJ2315_55580 (B4EFI7)
- Burkholderia lata (strain ATCC 17760 / DSM 23089 / LMG 22485 / NCIMB 9086 / R18194 / 383): Bcep18194_B1188 (Q397Q9), Bcep18194_B1457 (Q396P0), Bcep18194_B2959 (Q390P6), Bcep18194_C7644 (Q39LH8)
- Burkholderia pseudomallei (strain 1106a): BURPS1106A_A2454 (A3P825)
- Burkholderia pseudomallei (strain 1710b): mhpE (Q3JK55)
- Burkholderia pseudomallei (strain 668): mhpE (A3NML2)
- Burkholderia pseudomallei (strain K96243): mhpE (Q63JB1)
- Burkholderia thailandensis (strain ATCC 700388 / DSM 13276 / CCUG 48851 / CIP 106301 / E264): mhpE (Q2T7S9)
- Burkholderia vietnamiensis (strain G4 / LMG 22486) (Burkholderia cepacia (strain R1808)): Bcep1808_5384 (A4JPX7), Bcep1808_7605 (A4JW25)
- Carboxydothermus hydrogenoformans (strain ATCC BAA-161 / DSM 6008 / Z-2901): mhpE (Q3ACM0)
- Chloroflexus aggregans (strain MD-66 / DSM 9485): Cagg_2034 (B8GBV5)
- Chloroflexus aurantiacus (strain ATCC 29364 / DSM 637 / Y-400-fl): Chy400_1473 (B9LCM1)
- Chloroflexus aurantiacus (strain ATCC 29366 / DSM 635 / J-10-fl): Caur_1351 (A9W9U3)
- Comamonas testosteroni (Pseudomonas testosteroni): mhpE (Q9S152), tesG (Q83VZ3), aphG (Q9RHN1)
- Cupriavidus metallidurans (strain ATCC 43123 / DSM 2839 / NBRC 102507 / CH34) (Ralstonia metallidurans): Rmet_1319 (Q1LNS4), Rmet_5209 (Q1LCQ8)
- Cupriavidus necator (strain ATCC 17699 / DSM 428 / KCTC 22496 / NCIMB 10442 / H16 / Stanier 337) (Ralstonia eutropha): H16_A1807 (Q0KAQ9), H16_B0552 (Q0K3S5), bpHI (Q0K3N2)
- Cupriavidus pinatubonensis (strain JMP 134 / LMG 1197) (Cupriavidus necator (strain JMP 134)): Reut_B5823 (Q46NW8)
- Cupriavidus taiwanensis (strain DSM 17343 / BCRC 17206 / CCUG 44338 / CIP 107171 / LMG 19424 / R1) (Ralstonia taiwanensis (strain LMG 19424)): mhpE (B2AIJ5)
- Dechloromonas aromatica (strain RCB): Daro_0907 (Q47HL8), Daro_1356 (Q47GC6), Daro_3238 (Q47B13), Daro_3782 (Q479H0), Daro_3808 (Q479E5)
- Desulfitobacterium hafniense (strain DSM 10664 / DCB-2): Dhaf_1245 (B8G187)
- Escherichia coli (strain 55989 / EAEC): mhpE (B7L508)
- Escherichia coli (strain ATCC 8739 / DSM 1576 / NBRC 3972 / NCIMB 8545 / WDCM 00012 / Crooks): mhpE (B1J0S7)
- Escherichia coli (strain K12): mhpE (P51020)
- Escherichia coli (strain SE11): mhpE (B6HZX8)
- Escherichia coli (strain SMS-3-5 / SECEC): mhpE (B1LIN7)
- Escherichia coli O139:H28 (strain E24377A / ETEC): mhpE (A7ZI99)
- Escherichia coli O157:H7: mhpE (Q8X5J8)
- Escherichia coli O157:H7 (strain EC4115 / EHEC): mhpE (B5Z2Q7)
- Escherichia coli O17:K52:H18 (strain UMN026 / ExPEC): mhpE (B7N8Q9)
- Escherichia coli O7:K1 (strain IAI39 / ExPEC): mhpE (B7NK03)
- Escherichia coli O8 (strain IAI1): mhpE (B7M300)
- Escherichia coli O81 (strain ED1a): mhpE (B7MPB9)
- Escherichia coli O9:H4 (strain HS): mhpE (A7ZWZ9)
- Geobacillus genomosp. 3: nahM (Q764S0)
- Geobacillus stearothermophilus (Bacillus stearothermophilus): pheE (B0VXM7)
- Geobacillus thermodenitrificans (strain NG80-2): nbaI (A4IT42)
- Klebsiella pneumoniae subsp. pneumoniae (strain ATCC 700721 / MGH 78578): mhpE (A6TAC4)
- Klebsiella variicola (strain 342) (Klebsiella pneumoniae): mhpE (B5XQJ4)
- Leptothrix cholodnii (strain ATCC 51168 / LMG 8142 / SP-6) (Leptothrix discophora (strain SP-6)): Lcho_3340 (B1Y2E5)
- Marinomonas sp. (strain MWYL1): Mmwyl1_3801 (A6W1X1)
- Metapseudomonas furukawaii (Pseudomonas furukawaii): salH (Q4F8H9), bphX3 (Q52040)
- Methylibium petroleiphilum (strain ATCC BAA-1232 / LMG 22953 / PM1): Mpe_A2266 (A2SI33), Mpe_A3321 (A2SL35)
- Methylocella silvestris (strain DSM 15510 / CIP 108128 / LMG 27833 / NCIMB 13906 / BL2): Msil_1479 (B8ESV2)
- Moorella thermoacetica (strain ATCC 39073 / JCM 9320): Moth_1775 (Q2RHL3)
- Mycobacterium avium (strain 104): MAV_0627 (A0QAG9)
- Mycobacterium bovis (strain ATCC BAA-935 / AF2122/97): hsaF (Q7TW97)
- Mycobacterium bovis (strain BCG / Pasteur 1173P2): hsaF (A1KPL9)
- Mycobacterium bovis (strain BCG / Tokyo 172 / ATCC 35737 / TMC 1019): hsaF (C1AHZ2)
- Mycobacterium marinum (strain ATCC BAA-535 / M): MMAR_1506 (B2HGH1), MMAR_5021 (B2HI25)
- Mycobacterium sp. (strain JLS): Mjls_4224 (A3Q4B9), Mjls_5042 (A3Q6M9)
- Mycobacterium sp. (strain KMS): Mkms_4747 (A1UM80), Mkms_5835 (A1UQA1)
- Mycobacterium sp. (strain MCS): Mmcs_4659 (Q1B2X1), Mmcs_5438 (Q1B0P6)
- Mycobacterium tuberculosis (strain ATCC 25177 / H37Ra): hsaF (A5U8K8)
- Mycobacterium tuberculosis (strain ATCC 25618 / H37Rv): hsaF (P9WMK5)
- Mycobacterium tuberculosis (strain CDC 1551 / Oshkosh): hsaF (P9WMK4)
- Mycobacterium ulcerans (strain Agy99): MUL_2435 (A0PR18), MUL_4095 (A0PUX2)
- Mycobacteroides abscessus (strain ATCC 19977 / DSM 44196 / CCUG 20993 / CIP 104536 / JCM 13569 / NCTC 13031 / TMC 1543 / L948) (Mycobacterium abscessus): MAB_0626 (B1MH40), MAB_4375 (B1MJT9)
- Mycolicibacterium gilvum (strain PYR-GCK) (Mycobacterium gilvum (strain PYR-GCK)): Mflv_1522 (A4T7U4)
- Mycolicibacterium paratuberculosis (strain ATCC BAA-968 / K-10) (Mycobacterium paratuberculosis): MAP_0533 (Q743Q8)
- Mycolicibacterium smegmatis (strain ATCC 700084 / mc(2)155) (Mycobacterium smegmatis): MSMEG_4150 (A0QZU2), bphI-2 (A0R4S6)
- Mycolicibacterium vanbaalenii (strain DSM 7251 / JCM 13017 / BCRC 16820 / KCTC 9966 / NRRL B-24157 / PYR-1) (Mycobacterium vanbaalenii): Mvan_0597 (A1T2N6), Mvan_4391 (A1TDB7), Mvan_5234 (A1TFQ5)
- Nocardia farcinica (strain IFM 10152): NFA_4670 (Q5Z2N2), NFA_30510 (Q5YV93), NFA_33200 (Q5YUH4)
- Nocardioides sp. (strain ATCC BAA-499 / JS614): Noca_1649 (A1SH77), Noca_2149 (A1SIM3)
- Novosphingobium aromaticivorans (Sphingomonas aromaticivorans): bphF (O86013), xylK (O85977)
- Novosphingobium aromaticivorans (strain ATCC 700278 / DSM 12444 / CCUG 56034 / CIP 105152 / NBRC 16084 / F199): Saro_3687 (A4XF35), Saro_3852 (A4XDT6)
- Paraburkholderia phymatum (strain DSM 17167 / CIP 108236 / LMG 21445 / STM815) (Burkholderia phymatum): Bphy_3510 (B2JLM6), Bphy_4539 (B2JQW0)
- Paraburkholderia phytofirmans (strain DSM 17436 / LMG 22146 / PsJN) (Burkholderia phytofirmans): Bphyt_1468 (B2T2S2)
- Paraburkholderia xenovorans (strain LB400): Bxeno_A0904 (Q143P7), amnG (Q13VU3), Bxeno_B0695 (Q13QH6), bphI (P51015)
- Parafrankia sp. (strain EAN1pec): Franean1_2882 (A8LAA1), Franean1_4743 (A8LEP8)
- Pectobacterium atrosepticum (strain SCRI 1043 / ATCC BAA-672) (Erwinia carotovora subsp. atroseptica): mhpE (Q6D796)
- Pelotomaculum thermopropionicum (strain DSM 13744 / JCM 10971 / SI): PTH_0483 (A5D523)
- Polaromonas naphthalenivorans (strain CJ2): Pnap_4142 (A1VUV1)
- Polaromonas sp. (strain JS666 / ATCC BAA-500): Bpro_5136 (Q120N9)
- Pseudoalteromonas translucida (strain TAC 125): mhpE (Q3IEQ9)
- Pseudomonas putida (Arthrobacter siderocapsulatus): nahM (P51017), xylK (P51019)
- Pseudomonas putida (strain ATCC 700007 / DSM 6899 / JCM 31910 / BCRC 17059 / LMG 24140 / F1): todH (P51018), cmtG (Q51983)
- Pseudomonas putida (strain W619): PputW619_1984 (B1J6Y7), PputW619_2007 (B1J6Y1)
- Pseudomonas sp: amnG (Q9KWS0)
- Pseudomonas sp. (strain CF600): dmpG (P51016)
- Pseudomonas sp. (strain KKS102): bphF (P51014)
- Ralstonia nicotianae (strain ATCC BAA-1114 / GMI1000) (Ralstonia solanacearum): dmpG (Q8XRF9)
- Ralstonia pickettii (strain 12J): Rpic_4617 (B2UJF1)
- Rhizobium rhizogenes (strain K84 / ATCC BAA-868) (Agrobacterium radiobacter): Arad_7255 (B9JML6)
- Rhizorhabdus wittichii (strain DSM 6014 / CCUG 31198 / JCM 15750 / NBRC 105917 / EY 4224 / RW1) (Sphingomonas wittichii): Swit_1641 (A5V6T8), Swit_2113 (A5V856), Swit_4923 (A5VGU4)
- Rhodococcus erythropolis (strain PR4 / NBRC 100887): RER_07410 (C0ZPX1), RER_57580 (C0ZU50)
- Rhodococcus jostii (strain RHA1): bphF (O05151), RHA1_ro00515 (Q0SJD5), RHA1_ro03867 (Q0S9W9), hsaF (Q0S815), RHA1_ro05801 (Q0S4F8), RHA1_ro08083 (Q0S006), RHA1_ro09019 (Q0RXC3), RHA1_ro10112 (Q0RWN1)
- Rhodococcus opacus (strain B4): cmtG (C1B7L0), ROP_37360 (C1B8I0), ROP_44500 (C1BAJ4), ROP_54050 (C1AVG2), ROP_58620 (C1AYB4), ROP_pROB02-02240 (C1BE28)
- Roseiflexus castenholzii (strain DSM 13941 / HLO8): Rcas_2410 (A7NLU2)
- Roseiflexus sp. (strain RS-1): RoseRS_2573 (A5UWE6)
- Salinispora arenicola (strain CNS-205): Sare_3900 (A8M1N0), Sare_4567 (A8M6W8)
- Salinispora tropica (strain ATCC BAA-916 / DSM 44818 / JCM 13857 / NBRC 105044 / CNB-440): Strop_3525 (A4XAK7)
- Serratia proteamaculans (strain 568): mhpE (A8GG86)
- Shewanella halifaxensis (strain HAW-EB4): Shal_2088 (B0TTS9)
- Shewanella pealeana (strain ATCC 700345 / ANG-SQ1): Spea_2116 (A8H4E9)
- Shewanella woodyi (strain ATCC 51908 / MS32): Swoo_1390 (B1KJK9)
- Shigella sonnei (strain Ss046): mhpE (Q3Z554)
- Sphingobium yanoikuyae (Sphingomonas yanoikuyae): xylK (A2TC45)
- Spirochaeta aurantia: Q0PHX9
- Streptomyces coelicolor (strain ATCC BAA-471 / A3(2) / M145): SCP1.301 (Q99PZ1)
- Streptomyces griseus subsp. griseus (strain JCM 4626 / CBS 651.72 / NBRC 13350 / KCC S-0626 / ISP 5235): SGR_564 (B1VRH5)
- Streptomyces tendae: nikb (Q9X9Q0)
- Stutzerimonas stutzeri (Pseudomonas stutzeri): nahM (Q9ZI56)
- Thermomicrobium roseum (strain ATCC 27502 / DSM 5159 / P-2): trd_1392 (B9L2J0)
- Thermus thermophilus (strain ATCC 27634 / DSM 579 / HB8): TTHB246 (Q53WI0)
- Verminephrobacter eiseniae (strain EF01-2): Veis_2781 (A1WLL2)
- Xanthobacter versatilis: Xaut_0938 (A7IDU6)
